SRSF4 (Homo sapiens): relations recorded in Comparative Toxicogenomics Database
Gene-to-gene relations here were derived automatically, often by joining two papers through a shared chemical. They need not mean that one gene acts on the other.

SRSF4 has its expression controlled by NOG [PMID 27188386].
SRSF4 has its state changed by TNF.
SRSF4 is affected by Arsenic Trioxide [PMID 15894607]; Copper [PMID 20971185]; FR900359 [PMID 37730182]; GSK690693 [PMID 31962201]; N(alpha)-methyl-L-tryptophan [PMID 31054353]; Resveratrol [PMID 23557933]; all-trans-retinoic acid [PMID 15894607]; artenimol; benzo[a]pyrene [PMID 20498004, 27901495]; butanal [PMID 26079696]; butyric acid [PMID 33770205]; cadmium dichloride [PMID 33770205]; caffeine [PMID 35688186]; coumarin [PMID 35688186]; dorsomorphin [PMID 27188386]; garcinol [PMID 33770205]; graphene oxide [PMID 33219560]; ivermectin [PMID 32959892]; methylmercury chloride [PMID 23179753, 28001369]; paraquat [PMID 23613995]; phenylmercury acetate [PMID 27188386]; sunitinib [PMID 31533062]; thimerosal [PMID 27188386]; trichostatin A [PMID 33770205]; valproic acid [PMID 17292431, 25979313].